MNXR137350: Peroxisomal acyl-coenzyme A thioester hydrolase 1

Reaction: acyl-acid (MNXM3895) + CoA (MNXM727276) = Acyl-CoA (MNXM729261)
Not balanced or not checked.

The same reaction in each source database:
- ModelSEED rxn13093 (Peroxisomal acyl-coenzyme A thioester hydrolase 1; TES1; acyl-coenzyme A thioester hydrolase 1): Acyl-CoA = CoA + acyl-acid
